Pathway figure: Anti-leukemic principle(s) from Momordica charantia seeds induce differentiation of HL-60 cells through ERK/MAPK signalling pathway
Paper: Anti-leukemic principle(s) from Momordica charantia seeds induce differentiation of HL-60 cells through ERK/MAPK signalling pathway. Jeetesh Sharma, et al. Cytotechnology. 2022 Oct;74(5):591-611. PMC9525536, F10
Text mining of the figure suggests these Homo sapiens genes: YES1, SRC, FGR, FYN, MAP2K1, MAP2K2, MAPK3, MAPK1, ITGAM, RPS6KA5, RPS6KA4, SIK1, FUT4

Caption: Possible mechanism(s) of P3-induced granulocytic differentiation of HL-60 cells. P3 activates MEK1/2-ERK1/2 mediated differentiation through activation of cytoplasmic non-receptor tyrosine kinase (Yes, Fyn, and Src). Increased levels of CD11b and CD15 confirmed the granulocytic lineage commitment of differentiated HL-60 cells. The presence of PD98059, an ERK1/2 specific inhibitor, inhibited differentiation of HL-60 cells by P3, suggesting involvement of ERK/MAPK pathway in P3-induced differentiation
